ERBB4
Organism: Homo sapiens

Complexes listed under this subunit:
BTC x2, ERBB4 x2 [PDB; PDB:8u4j]
ERBB4 x2 [PDB; PDB:2r4b, PDB:2l2t, PDB:3u9u, PDB:3bbw, PDB:2ahx, PDB:3bce, PDB:2lcx, PDB:3bbt]